CKS1BP1 (Homo sapiens): relations recorded in Comparative Toxicogenomics Database

CKS1BP1 is affected by S-(1,2-dichlorovinyl)-L-cysteine [PMID 35811015]; lipopolysaccharide [PMID 35811015].